MNXR109447: cis-4,5-dihydroxycyclohexa-1(6),2-diene-1,2-dicarboxylate:NAD+ oxidoreductase

Reaction: NADH (MNXM10) + 4,5-dihydroxyphthalate (MNXM1894) + H(+) (MNXM1) = cis-4,5-dihydroxycyclohexa-2,6-diene-1,2-dicarboxylate (MNXM1917) + NAD(+) (MNXM8)
Mass and charge balanced.
EC numbers: 1.3.1.64 (phthalate 4,5-cis-dihydrodiol dehydrogenase)

The same reaction in each source database:
- KEGG R05275 (cis-4,5-dihydroxycyclohexa-1(6),2-diene-1,2-dicarboxylate:NAD+ oxidoreductase): cis-4,5-Dihydroxycyclohexa-1(6),2-diene-1,2-dicarboxylate + NAD+ <=> 4,5-Dihydroxyphthalate + NADH + H+
- MetaCyc 1.3.1.64-RXN: phthalate 4,5-cis-dihydrodiol + NAD+ = 4,5-dihydroxyphthalate + NADH + H+
- Rhea 13837: cis-4,5-dihydroxycyclohexa-2,6-diene-1,2-dicarboxylate + NAD(+) = 4,5-dihydroxyphthalate + NADH + H(+)
- ModelSEED rxn03587 (cis-4,5-dihydroxycyclohexa-1(6),2-diene-1,2-dicarboxylate:NAD+ oxidoreductase; R05275; cis-4,5-dihydroxycyclohexa-1(6),2-diene-1,2-dicarboxylate:NAD+; phthalate 4,5-cis-dihydrodiol dehydrogenase): NAD + Phthalate-4,5-cis-dihydrodiol = NADH + H+ + 4,5-Dihydroxyphthalate
